MNXR153038: Aspartate oxidase

Reaction: FADH2 [side 1] + Iminoaspartate [side 2] + 2 H(+) [side 1] = FAD [side 1] + L-aspartate [side 2]
Mass and charge balanced. Transport between compartments.
Compounds:
- FADH2 (MNXM1105762; chebi:58307), C27H33N9O15P2, charge -2, SMILES CC1=CC2=C(C=C1C)N(C[C@H](O)[C@H](O)[C@H](O)COP(=O)([O-])OP(=O)([O-])OC[C@H]1O[C@@H](N3C=NC4=C3N=CN=C4N)[C@H](O)[C@@H]1O)C1=C(N2)C(=O)NC(=O)N1
- Iminoaspartate (MNXM1370457; seedM:cpd03470), C4H4NO4, charge -1, SMILES [NH3+]C(=CC(=O)[O-])C(=O)[O-]
- H(+) (MNXM1; mnx:PROTON), H, charge 1, SMILES [H+]
- FAD (MNXM1364149; chebi:57692), C27H33N9O15P2, charge 0, SMILES CC1=CC2=C(C=C1C)N(C[C@H](O)[C@H](O)[C@H](O)COP(=O)(O)OP(=O)(O)OC[C@H]1O[C@@H](N3C=NC4=C3N=CN=C4N)[C@H](O)[C@@H]1O)C1=NC(=O)NC(=O)C1=N2
- L-aspartate (MNXM1364497; chebi:29991), C4H6NO4, charge -1, SMILES [NH3+][C@@H](CC(=O)[O-])C(=O)[O-]

The same reaction in each source database:
- ModelSEED rxn09483 (Aspartate oxidase; U99; aspartate oxidase): FAD [inside] + L-Aspartate [outside] = FADH2 [inside] + Iminoaspartate [outside]
